Heterodimerization and signal transduction between HER3 and non-EGFR family RTKs
HER3 beyond the canonical paradigm: a versatile signaling hub in oncogenesis and therapeutic resistance. Ying Li, et al. J Transl Med. 2026;24(NA). PMC13097974, F2

The heterodimerization and signal transduction between HER3 and non-EGFR family RTKs. HER3 can form heterodimers with non-EGFR family receptors such as MET, FGFR, IGF1R, AXL, and PDGFR, activating key signaling pathways including PI3K/AKT, RAS/MAPK, and JAK-STAT to promote tumor proliferation and survival. When a certain pathway is inhibited, HER3 can adopt bypass signaling to facilitate tumor growth, thereby inducing therapeutic resistance. This fully demonstrates the flexibility and complexity of the HER3 signaling network

Text mining of the figure suggests these Homo sapiens genes: EGFR, FURIN, PRCP, JAK1, STAT3
